hydroxybupropion
organism not stated, Comparative Toxicogenomics Database, MeSH C580748

Interactions in context:
- CYP2B6 protein results in increased chemical synthesis of hydroxybupropion (PMID 29723517)
- terpinyl acetate inhibits the reaction [CYP2B6 protein results in increased chemical synthesis of hydroxybupropion] (PMID 29723517)
